# 2-(2-amino-3-methoxyphenyl)chromen-4-one
Type: chemical
Organism: Homo sapiens
Identifier: CHEBI:77954

Targets:
- 2-(2-amino-3-methoxyphenyl)chromen-4-one (chemical) down-regulates MAP2K1 by chemical inhibition. Other
- 2-(2-amino-3-methoxyphenyl)chromen-4-one (chemical) down-regulates MAP2K2 by chemical inhibition. Other, PMID 11160424
- 2-(2-amino-3-methoxyphenyl)chromen-4-one (chemical) down-regulates MAPK7 by chemical inhibition. PMID 11782488
- 2-(2-amino-3-methoxyphenyl)chromen-4-one (chemical) down-regulates MEK1/2 (protein family) by chemical inhibition. PMID 11160424